Cerebrotendinous Xanthomatosis (CTX) (SMP0000315, PW000196)

Organism: Homo sapiens
Category: Metabolite Pathway / Disease

Description:
Cerebrotendinous Xanthomatosis, also called CTX, is a rare inborn error of metabolism (IEM) which results from a genetic mutation. More specifically, it is the result of a mutated CYP27A1 gene. This said gene is responsible for encoding sterol 27-hydroxylase. The importance of this enzyme if the following, the said enzyme is responsible for the catalysis during the oxidation of several compounds. In particular, the said enzyme interacts with sterol intermediates, and 7-alpha,12-alpha-triol, among others. CTX is rare and can be thought of as an inherited lipid-storage disease. It causes the widespread deposition of two main compounds (cholesterol and cholestanol) throughout essentially every single tissue in the body. Including, the brain and lungs, to the detriment of the affected. Symptoms of CTX are neurological dysfunction, premature atherosclerosis, and cataracts.

Reactions and transport:
1. Transport: CE(22:2(13Z,16Z)) [Extracellular Space] => CE(22:2(13Z,16Z))
2. Water + CE(22:2(13Z,16Z)) => Palmitic acid + Cholesterol; catalyst: Lysosomal acid lipase/cholesteryl ester hydrolase (LIPA); EC 3.1.1.13
3. Transport: Cholesterol [Extracellular Space] => Cholesterol
4. Oxygen + Cholesterol + NADPH => Water + NADP + 7a-Hydroxycholesterol; catalyst: Cholesterol 7-alpha-monooxygenase (CYP7A1); EC 1.14.13.17
5. 7a-Hydroxycholesterol + NAD => NADH + 7a-Hydroxy-cholestene-3-one; catalyst: 3 beta-hydroxysteroid dehydrogenase type 7 (HSD3B7)
6. Oxygen + NADPH + 7a-Hydroxy-cholestene-3-one => Water + 7a,12a-Dihydroxy-cholestene-3-one + NADP; catalyst: 7-alpha-hydroxycholest-4-en-3-one 12-alpha-hydroxylase (CYP8B1); EC 1.14.13.95
7. 7a,12a-Dihydroxy-cholestene-3-one + NADPH => NADP + 7a,12a-Dihydroxy-5b-cholestan-3-one; catalyst: 3-oxo-5-beta-steroid 4-dehydrogenase (AKR1D1); EC 1.3.1.3
8. NADP + 7a,12a-Dihydroxy-5b-cholestan-3-one => NADPH + 5-b-Cholestane-3a ,7a ,12a-triol; catalyst: Aldo-keto reductase family 1 member C4 (AKR1C4)
9. 3 Oxygen + 3 NADPH + 5-b-Cholestane-3a ,7a ,12a-triol => 4 Water + 3 NADP + 27-Deoxy-5b-cyprinol; catalyst: Sterol 26-hydroxylase, mitochondrial (CYP27A1); EC 1.14.13.15
10. 3 Oxygen + 3 NADPH + 27-Deoxy-5b-cyprinol => 4 Water + 3 NADP + 3a,7a,12a-Trihydroxy-5b-cholestan-26-al; catalyst: Sterol 26-hydroxylase, mitochondrial (CYP27A1); EC 1.14.13.15
11. 3a,7a,12a-Trihydroxy-5b-cholestan-26-al => 3α,7α,12α-Trihydroxy-5β-cholestanoic acid; catalyst: Sterol 26-hydroxylase, mitochondrial (CYP27A1); EC 1.14.13.15
12. Coenzyme A + 3α,7α,12α-Trihydroxy-5β-cholestanoic acid + Adenosine triphosphate => Adenosine diphosphate + 3a,7a,12a-Trihydroxy-5b-24-oxocholestanoyl-CoA + Pyrophosphate; catalyst: Bile acyl-CoA synthetase (SLC27A5); EC 6.2.1.7
13. 3a,7a,12a-Trihydroxy-5b-24-oxocholestanoyl-CoA => 3a,7a,12a-Trihydroxy-5b-24-oxocholestanoyl-CoA (the change is not specified); catalyst: Alpha-methylacyl-CoA racemase (AMACR); EC 5.1.99.4; in Peroxisome
14. 3a,7a,12a-Trihydroxy-5b-24-oxocholestanoyl-CoA + Acceptor + Water => Reduced acceptor + 3a,7a,12a-Trihydroxy-5b-cholest-24-enoyl-CoA; catalyst: Peroxisomal acyl-coenzyme A oxidase 2 (ACOX2); EC 1.17.99.3; in Peroxisome
15. Water + 3a,7a,12a-Trihydroxy-5b-cholest-24-enoyl-CoA => 3a,7a,12a,24-Tetrahydroxy-5b-cholestanoyl-CoA; catalyst: Peroxisomal multifunctional enzyme type 2 (HSD17B4); in Peroxisome
16. NAD + 3a,7a,12a,24-Tetrahydroxy-5b-cholestanoyl-CoA => 3a,7a,12a-Trihydroxy-5b-24-oxocholestanoyl-CoA + NADH; catalyst: Peroxisomal multifunctional enzyme type 2 (HSD17B4); in Peroxisome
17. 3a,7a,12a-Trihydroxy-5b-24-oxocholestanoyl-CoA + Coenzyme A => Propionyl-CoA + Choloyl-CoA; catalyst: Non-specific lipid-transfer protein (SCP2); EC 2.3.1.176; in Peroxisome
18. Choloyl-CoA + Glycine => Coenzyme A + Glycocholic acid; catalyst: Bile acid-CoA:amino acid N-acyltransferase (BAAT)
19. Taurine + Choloyl-CoA => Taurocholic acid + Coenzyme A; catalyst: Bile acid-CoA:amino acid N-acyltransferase (BAAT); in Cytoplasm
20. 27-Deoxy-5b-cyprinol => 5b-Cyprinol sulfate
21. 3 Oxygen + Cholesterol + 3 NADPH => 4 Water + 3 NADP + 27-Hydroxycholesterol; catalyst: 25-hydroxycholesterol 7-alpha-hydroxylase (CYP7B1); EC 1.14.13.100
22. Oxygen + NADPH + 27-Hydroxycholesterol => Water + NADP + 7-a,27-Dihydroxycholesterol; catalyst: 25-hydroxycholesterol 7-alpha-hydroxylase (CYP7B1); EC 1.14.13.100
23. 7-a,27-Dihydroxycholesterol + NADP => 7 α,26-Dihydroxy-4-cholesten-3-one + NADPH; catalyst: 3 beta-hydroxysteroid dehydrogenase type 7 (HSD3B7); in Endoplasmic Reticulum
24. Oxygen + NADPH + 27-Hydroxycholesterol => Water + NADP + 7-a,27-Dihydroxycholesterol; catalyst: Cholesterol 7-alpha-monooxygenase (CYP7A1); EC 1.14.13.17
25. 3 Oxygen + 3 NADPH + 27-Hydroxycholesterol => 4 Water + 3 NADP + 3 β-Hydroxy-5-cholestenoate; catalyst: Sterol 26-hydroxylase, mitochondrial (CYP27A1); EC 1.14.13.15
26. Oxygen + 3 β-Hydroxy-5-cholestenoate + NADPH => Water + 3β,7α-Dihydroxy-5-cholestenoate + NADP; catalyst: 25-hydroxycholesterol 7-alpha-hydroxylase (CYP7B1); EC 1.14.13.100
27. 3β,7α-Dihydroxy-5-cholestenoate + NAD => NADH + 7α-Hydroxy-3-oxo-4-cholestenoate; catalyst: 3 beta-hydroxysteroid dehydrogenase type 7 (HSD3B7)
28. Oxygen + Cholesterol + AH2 => Water + 25-Hydroxycholesterol + A; catalyst: Cholesterol 25-hydroxylase (CH25H); EC 1.14.99.38; in Endoplasmic Reticulum
29. Oxygen + NADPH + 25-Hydroxycholesterol => Water + NADP + 7-a,25-Dihydroxycholesterol; catalyst: 25-hydroxycholesterol 7-alpha-hydroxylase (CYP7B1); EC 1.14.13.100
30. Oxygen + Cholesterol + NADPH => Water + 24-Hydroxycholesterol + NADP; catalyst: Cholesterol 24-hydroxylase (CYP46A1); EC 1.14.13.98
31. 24-Hydroxycholesterol + Oxygen + NADPH => Water + NADP + (24R)-Cholest-5-ene-3-β,7-α,24-triol; catalyst: 24-hydroxycholesterol 7-alpha-hydroxylase (CYP39A1); EC 1.14.13.99
32. 7a-Hydroxy-5b-cholestan-3-one + NAD => 3a,7a-Dihydroxy-5b-cholestane + NADP; catalyst: Aldo-keto reductase family 1 member C4 (AKR1C4); in Cytosol
33. 3 Oxygen + 3 NADPH + 3a,7a-Dihydroxy-5b-cholestane => 3 Water + 3 NADP + 3 α,7 α,26-Trihydroxy-5β-cholestane; catalyst: Sterol 26-hydroxylase, mitochondrial (CYP27A1); EC 1.14.13.15
34. 3 α,7 α,26-Trihydroxy-5β-cholestane => 3a,7a-Dihydroxy-5b-cholestan-26-al; catalyst: Sterol 26-hydroxylase, mitochondrial (CYP27A1); EC 1.14.13.15
35. 3a,7a-Dihydroxy-5b-cholestan-26-al => 3α,7α-Dihydroxycoprostanic acid; catalyst: Sterol 26-hydroxylase, mitochondrial (CYP27A1); EC 1.14.13.15
36. Coenzyme A + 3α,7α-Dihydroxycoprostanic acid + Adenosine triphosphate => 3'-AMP + 3a,7a-Dihydroxy-5b-cholestanoyl-CoA + Pyrophosphate; catalyst: Bile acyl-CoA synthetase (SLC27A5); EC 6.2.1.7
37. 3a,7a-Dihydroxy-5b-cholestanoyl-CoA => 3a,7a-Dihydroxy-5b-cholestanoyl-CoA (the change is not specified); catalyst: Alpha-methylacyl-CoA racemase (AMACR); EC 5.1.99.4; in Peroxisome
38. 3a,7a-Dihydroxy-5b-cholestanoyl-CoA + Water => 3a,7a-Dihydroxy-5b-cholest-24-enoyl-CoA; catalyst: Peroxisomal acyl-coenzyme A oxidase 2 (ACOX2); EC 1.17.99.3; in Peroxisome
39. Water + 3a,7a-Dihydroxy-5b-cholest-24-enoyl-CoA => 3 α,7 α,24-Trihydroxy-5β-cholestanoyl-CoA; catalyst: Peroxisomal multifunctional enzyme type 2 (HSD17B4); in Peroxisome
40. 3 α,7 α,24-Trihydroxy-5β-cholestanoyl-CoA => Chenodeoxycholoyl-CoA + Water; catalyst: Peroxisomal multifunctional enzyme type 2 (HSD17B4); in Peroxisome
41. Taurine + Chenodeoxycholoyl-CoA => Taurochenodesoxycholic acid; catalyst: Bile acid-CoA:amino acid N-acyltransferase (BAAT)
42. Glycine + Chenodeoxycholoyl-CoA => Chenodeoxycholic acid glycine conjugate + Glycocholic acid; catalyst: Bile acid-CoA:amino acid N-acyltransferase (BAAT)
43. Chenodeoxycholoyl-CoA + Coenzyme A => Chenodeoxycholoyl-CoA + Propionyl-CoA; catalyst: Non-specific lipid-transfer protein (SCP2); EC 2.3.1.176; in Peroxisome
44. 3'-AMP + Choloyl-CoA + Pyrophosphate => Coenzyme A + Cholic acid + Adenosine triphosphate; catalyst: Bile acyl-CoA synthetase (SLC27A5); EC 6.2.1.7
45. Cholic acid + Chenodeoxycholoyl-CoA + Adenosine triphosphate => 3'-AMP + Chenodeoxycholic acid + Pyrophosphate; catalyst: Bile acyl-CoA synthetase (SLC27A5); EC 6.2.1.7
46. 7a-Hydroxy-5b-cholestan-3-one + NADP => NADPH + 7a-Hydroxy-cholestene-3-one; catalyst: 3-oxo-5-beta-steroid 4-dehydrogenase (AKR1D1); EC 1.3.1.3

Linked pathways:
Intestinal Microflora via Lithocholic acid glycine conjugate, Taurochenodesoxycholic acid, Lithocholyltaurine, Chenodeoxycholic acid glycine conjugate, Chenodeoxycholic acid, Lithocholic acid; Intestinal Microflora via Cholic acid, Glycocholic acid, Deoxycholic acid glycine conjugate, Taurocholic acid, Taurodeoxycholic acid, Deoxycholic acid; Steroid Biosynthesis (SMP0000023) via Cholesterol

Proteins:
Peroxisomal acyl-coenzyme A oxidase 2 (ACOX2, Q99424); 25-hydroxycholesterol 7-alpha-hydroxylase (CYP7B1, O75881); 3-oxo-5-beta-steroid 4-dehydrogenase (AKR1D1, P51857); Bile acid-CoA:amino acid N-acyltransferase (BAAT, Q14032); Aldo-keto reductase family 1 member C4 (AKR1C4, P17516); Lysosomal acid lipase/cholesteryl ester hydrolase (LIPA, P38571); Cholesterol 7-alpha-monooxygenase (CYP7A1, P22680); Non-specific lipid-transfer protein (SCP2, P22307); Peroxisomal multifunctional enzyme type 2 (HSD17B4, P51659); 3 beta-hydroxysteroid dehydrogenase type 7 (HSD3B7, Q9H2F3); Cholesterol 24-hydroxylase (CYP46A1, Q9Y6A2); Sterol 26-hydroxylase, mitochondrial (CYP27A1, Q02318); Bile acyl-CoA synthetase (SLC27A5, Q9Y2P5); Cholesterol 25-hydroxylase (CH25H, O95992); 24-hydroxycholesterol 7-alpha-hydroxylase (CYP39A1, Q9NYL5); 7-alpha-hydroxycholest-4-en-3-one 12-alpha-hydroxylase (CYP8B1, Q9UNU6); Alpha-methylacyl-CoA racemase (AMACR, Q9UHK6)

Metabolites:
(24R)-Cholest-5-ene-3-β,7-α,24-triol; 24-Hydroxycholesterol; 25-Hydroxycholesterol; 27-Deoxy-5b-cyprinol; 27-Hydroxycholesterol; 3 α,7 α,24-Trihydroxy-5β-cholestanoyl-CoA; 3 α,7 α,26-Trihydroxy-5β-cholestane; 3 β-Hydroxy-5-cholestenoate; 3'-AMP; 3a,7a,12a,24-Tetrahydroxy-5b-cholestanoyl-CoA; 3a,7a,12a-Trihydroxy-5b-24-oxocholestanoyl-CoA; 3a,7a,12a-Trihydroxy-5b-cholest-24-enoyl-CoA; 3a,7a,12a-Trihydroxy-5b-cholestan-26-al; 3a,7a-Dihydroxy-5b-cholest-24-enoyl-CoA; 3a,7a-Dihydroxy-5b-cholestan-26-al; 3a,7a-Dihydroxy-5b-cholestane; 3a,7a-Dihydroxy-5b-cholestanoyl-CoA; 3α,7α,12α-Trihydroxy-5β-cholestanoic acid; 3α,7α-Dihydroxycoprostanic acid; 3β,7α-Dihydroxy-5-cholestenoate; 5-b-Cholestane-3a ,7a ,12a-triol; 5b-Cyprinol sulfate; 7 α,26-Dihydroxy-4-cholesten-3-one; 7-a,25-Dihydroxycholesterol; 7-a,27-Dihydroxycholesterol; 7a,12a-Dihydroxy-5b-cholestan-3-one; 7a,12a-Dihydroxy-cholestene-3-one; 7a-Hydroxy-5b-cholestan-3-one; 7a-Hydroxy-cholestene-3-one; 7a-Hydroxycholesterol; 7α-Hydroxy-3-oxo-4-cholestenoate; A; AH2; Acceptor; Adenosine diphosphate; Adenosine triphosphate; CE(22:2(13Z,16Z)); Chenodeoxycholic acid; Chenodeoxycholic acid glycine conjugate; Chenodeoxycholoyl-CoA; Cholesterol; Cholic acid; Choloyl-CoA; Coenzyme A; Deoxycholic acid; Deoxycholic acid glycine conjugate; Glycine; Glycocholic acid; Lithocholic acid; Lithocholic acid glycine conjugate; Lithocholyltaurine; NAD; NADH; NADP; NADPH; Oxygen; Palmitic acid; Propionyl-CoA; Pyrophosphate; Reduced acceptor; Taurine; Taurochenodesoxycholic acid; Taurocholic acid; Taurodeoxycholic acid; Water

References:
PMID 7315872, PMID 6848555, PMID 1708392, PMID 11804206, PMID 28980151, PMID 25424010, PMID 23897684, PMID 10842086, PMID 16141072